Role and mechanisms of frequently-studied traditional herbs in treating NAFLD
Herbal drug discovery for the treatment of nonalcoholic fatty liver disease. Tingting Yan, et al. Acta Pharm Sin B. 2020 Jan;10(1):3-18. PMC6977016, Figure 3

Role and mechanisms of frequently-studied traditional herbs in treating NAFLD. Four frequently-studied THM (silymarin, curcumin, berberine, and resveratrol) are registered in ClinicalTrials.gov for clinically testing their safety and efficacy in treating NAFLD. Berberine and silymarin were subjected to a phase 4 clinical trial. These four representative traditional herbs show hepatoprotective effects in improving NAFLD/NASH in preclinical rodent mouse models via various molecular pathways mainly including cell death modulation (via inducing autophagy or inhibiting hepatocyte apoptosis), lipid metabolism modulation (via activating FXR, PPARA, PPARG, AMPK, SIRT1 or antagonizing LXR), anti-inflammation (via inhibiting TLR/MYD88 or NLRP3 inflammasome pathway), anti-oxidative stress (via activating NRF2), modulating liver-gut axis (via changing microbiota composition, repairing leaky gut to reduce the release of LPS or harmful bacteria, modulating intestinal FXR signaling or SIRT1 signaling, or producing microbiota products such as active bile acids or herb drug metabolites).

Text mining of the figure suggests these Homo sapiens genes: FXR1, NLRP3, MYD88, SIRT1, ATF6
